# SAM regulon

Organism: Prosthecochloris vibrioformis DSM 265
Source: RegPrecise 3
Regulator type: RNA regulatory element
Size: 2 genes in 1 operons
Method: comparative genomics reconstruction; positions are relative to the first gene's start codon

Regulated operons:
Operon metY-metX
  Element: GCTATCATCGAGAAA... at -168 (score 73.2)
  metY (Cvib_1184): O-acetylhomoserine sulfhydrylase (EC 2.5.1.49)
  metX (Cvib_1183): Homoserine O-acetyltransferase (EC 2.3.1.31)

Biological process: Methionine biosynthesis
Effector: S-adenosylmethionine
Regulator family: RF00162
Regulog: SAM - Chlorobiales
